Regulator: MAFB (MAF bZIP transcription factor B)
Species: Homo sapiens
Database: CollecTRI2
Regulator class: DNA-binding transcription factor
Content: signed links from curated resources and from text mining of abstracts (ExTRI2); counts in brackets are statements of an increase or a decrease

Activated targets (68):
- ACE2 (angiotensin converting enzyme 2): ExTRI2; PMID 35778545
- ADGRE1 (adhesion G protein-coupled receptor E1): ExTRI2 (3 up, 0 down); PMID 16847325
- AKT1 (AKT serine/threonine kinase 1): ExTRI2; PMID 37692492
- APOBEC3B (apolipoprotein B mRNA editing enzyme catalytic subunit 3B): ExTRI2; PMID 25904160
- APOBEC4 (apolipoprotein B mRNA editing enzyme catalytic polypeptide like 4): ExTRI2; PMID 25904160
- ARX (aristaless related homeobox): ExTRI2; PMID 29378833
- AXL (AXL receptor tyrosine kinase): ExTRI2; PMID 29030012
- BMP4 (bone morphogenetic protein 4): ExTRI2; PMID 19164599
- C1QA (complement C1q A chain): ExTRI2, NTNU Curated (3 up, 0 down); PMID 22784578, 29167450
- CCL2 (C-C motif chemokine ligand 2): ExTRI2, IntAct; PMID 22820162
- CCND1 (cyclin D1): ExTRI2; PMID 27448450
- CCND2 (cyclin D2): ExTRI2, TRRUST; PMID 15755896, 28964572, 17171682, 15735737
- CCR5 (C-C motif chemokine receptor 5): ExTRI2; PMID 37182688
- CD5L (CD5 molecule like): ExTRI2, GEREDB (2 up, 0 down); PMID 16127159
- CSF1R (colony stimulating factor 1 receptor): ExTRI2; PMID 26992433, 21984745
- CXCL5 (C-X-C motif chemokine ligand 5): ExTRI2; PMID 37040733
- CXCL8 (C-X-C motif chemokine ligand 8): ExTRI2; PMID 37040733
- CXCR4 (C-X-C motif chemokine receptor 4): ExTRI2 (2 up, 0 down); PMID 36565839
- CYP27B1 (cytochrome P450 family 27 subfamily B member 1): ExTRI2; PMID 21713993
- DUSP14 (dual specificity phosphatase 14): ExTRI2; PMID 35927915
- EGR2 (early growth response 2): ExTRI2; PMID 7925021
- FCGR2B (Fc gamma receptor IIb): ExTRI2 (2 up, 0 down); PMID 27847322
- FCGR3A (Fc gamma receptor IIIa): ExTRI2 (4 up, 0 down); PMID 27847322
- FGF3 (fibroblast growth factor 3): ExTRI2; PMID 12399318
- FLG (filaggrin): ExTRI2; PMID 27208706
- FOS (Fos proto-oncogene, AP-1 transcription factor subunit): ExTRI2 (2 up, 0 down); PMID 21839147
- GATA3 (GATA binding protein 3): ExTRI2 (2 up, 0 down); PMID 35250280, 28964572
- GCG (glucagon): ExTRI2, GEREDB, NTNU Curated (23 up, 1 down); PMID 18199433, 16443760, 17901057, 29378833, 31787710, 17360442, 16580660, 26554594 and 3 more
- GCM2 (GCM transcription factor 2): ExTRI2; PMID 28964572
- GPX3 (glutathione peroxidase 3): ExTRI2; PMID 31102503
- HES1 (hes family bHLH transcription factor 1): ExTRI2; PMID 29138297
- HMOX1 (heme oxygenase 1): ExTRI2; PMID 36775962
- HNF1B (HNF1 homeobox B): ExTRI2; PMID 17669392
- HOXB3 (homeobox B3): ExTRI2, GEREDB (3 up, 0 down); PMID 9144291, 11566863, 12482716, 9895323, 10603348, 11044623
- IGFBP6 (insulin like growth factor binding protein 6): ExTRI2 (2 up, 0 down); PMID 35430273
- IL10 (interleukin 10): ExTRI2; PMID 29061766
- IL7R (interleukin 7 receptor): ExTRI2, IntAct; PMID 24472656
- INS (insulin): ExTRI2, GEREDB (2 up, 0 down); PMID 16780794, 18199433, 37662349
- ITGA2B (integrin subunit alpha 2b): ExTRI2 (2 up, 0 down); PMID 15121870, 16549775
- ITGAV (integrin subunit alpha V): ExTRI2; PMID 33408774
- JUN (Jun proto-oncogene, AP-1 transcription factor subunit): ExTRI2; PMID 12798298
- MAFA (MAF bZIP transcription factor A): ExTRI2, GEREDB (2 up, 1 down); PMID 18199433, 17360442
- MAGI2 (membrane associated guanylate kinase, WW and PDZ domain containing 2): ExTRI2; PMID 32622525
- MEF2C (myocyte enhancer factor 2C): ExTRI2; PMID 32452758
- MMP12 (matrix metallopeptidase 12): ExTRI2, GEREDB (2 up, 0 down); PMID 16127159
- MMP13 (matrix metallopeptidase 13): ExTRI2, NTNU Curated; PMID 22961837
- MMP3 (matrix metallopeptidase 3): ExTRI2; PMID 22961837
- MSR1 (macrophage scavenger receptor 1): ExTRI2 (3 up, 0 down); PMID 28394332
- NOTCH2 (notch receptor 2): ExTRI2; PMID 24722438
- NPHS1 (NPHS1 adhesion molecule, nephrin): ExTRI2 (3 up, 1 down); PMID 31102503, 24722438, 32622525
- NQO1 (NAD(P)H quinone dehydrogenase 1): ExTRI2; PMID 7565708
- NR1H4 (nuclear receptor subfamily 1 group H member 4): ExTRI2 (5 up, 0 down); PMID 29846411
- NUAK1 (NUAK family kinase 1): ExTRI2 (2 up, 0 down); PMID 16044163
- PDX1 (pancreatic and duodenal homeobox 1): ExTRI2, GEREDB (3 up, 0 down); PMID 18522939, 18199433, 16580660
- PROX1 (prospero homeobox 1): ExTRI2; PMID 26549461
- PTH (parathyroid hormone): ExTRI2 (8 up, 0 down); PMID 28964572, 21713993, 25917456, 37197321
- RHOA (ras homolog family member A): ExTRI2; PMID 25998393
- RPTN (repetin): ExTRI2; PMID 27208706
- SLC2A2 (solute carrier family 2 member 2): ExTRI2; PMID 35862726
- SMO (smoothened, frizzled class receptor): ExTRI2; PMID 33408774
- SNAP25 (synaptosome associated protein 25): ExTRI2; PMID 32452758
- SOX9 (SRY-box transcription factor 9): ExTRI2; PMID 32234710
- SPOCK1 (SPARC (osteonectin), cwcv and kazal like domains proteoglycan 1): ExTRI2; PMID 22820162
- SQSTM1 (sequestosome 1): ExTRI2 (2 up, 0 down); PMID 37845329
- TCF21 (transcription factor 21): ExTRI2; PMID 35249929, 32622525
- TFPI2 (tissue factor pathway inhibitor 2): ExTRI2 (2 up, 0 down); PMID 29757260
- TPH1 (tryptophan hydroxylase 1): ExTRI2; PMID 30425060
- WNT3 (Wnt family member 3): ExTRI2; PMID 19164599

Repressed targets (37):
- ACAN (aggrecan): ExTRI2; PMID 22961837
- CCK (cholecystokinin): ExTRI2; PMID 35862726
- CDH26 (cadherin 26): ExTRI2; PMID 35250280
- CDK2 (cyclin dependent kinase 2): ExTRI2 (0 up, 2 down); PMID 35220623
- GATA1 (GATA binding protein 1): ExTRI2 (0 up, 2 down); PMID 21984745, 22868453
- HBG1 (hemoglobin subunit gamma 1): ExTRI2; PMID 25211130
- HOXA3 (homeobox A3): ExTRI2, GEREDB (1 up, 1 down); PMID 11566863, 9895323, 37454229, 10603348
- IFNA1 (interferon alpha 1): ExTRI2, CytReg (2 up, 2 down); PMID 20581830, 31447817
- IFNB1 (interferon beta 1): ExTRI2, CytReg, GEREDB (3 up, 3 down); PMID 20581830, 31447817
- IL1B (interleukin 1 beta): ExTRI2; PMID 37845329
- IL6 (interleukin 6): ExTRI2; PMID 27214395
- ITGAX (integrin subunit alpha X): ExTRI2; PMID 27214395
- KLF2 (KLF transcription factor 2): ExTRI2; PMID 32714570
- KLF4 (KLF transcription factor 4): ExTRI2; PMID 25805135, 19892988
- MMP9 (matrix metallopeptidase 9): ExTRI2 (1 up, 2 down); PMID 24472656, 27214395
- MYC (MYC proto-oncogene, bHLH transcription factor): ExTRI2 (1 up, 1 down); PMID 29138297, 19892988
- NAPA (NSF attachment protein alpha): ExTRI2; PMID 34978761
- NCF1 (neutrophil cytosolic factor 1): ExTRI2; PMID 27214395
- NFATC1 (nuclear factor of activated T cells 1): ExTRI2, GEREDB (0 up, 6 down); PMID 17158225, 28515152, 25249312
- NLRP3 (NLR family pyrin domain containing 3): ExTRI2; PMID 37845329
- NSF (N-ethylmaleimide sensitive factor, vesicle fusing ATPase): ExTRI2; PMID 34978761
- OSCAR (osteoclast associated Ig-like receptor): ExTRI2, GEREDB (0 up, 4 down); PMID 17158225
- PCNA (proliferating cell nuclear antigen): ExTRI2 (0 up, 2 down); PMID 35220623
- PNOC (prepronociceptin): ExTRI2; PMID 32452758
- PRDM1 (PR/SET domain 1): ExTRI2, NTNU Curated (1 up, 1 down); PMID 22820162, 25805135, 24842191
- RAB3A (RAB3A, member RAS oncogene family): ExTRI2; PMID 34978761
- SLC5A10 (solute carrier family 5 member 10): ExTRI2; PMID 35862726
- SPI1 (Spi-1 proto-oncogene): ExTRI2; PMID 19632180
- SST (somatostatin): ExTRI2 (0 up, 2 down); PMID 30699346, 32452758
- STX1A (syntaxin 1A): ExTRI2 (1 up, 1 down); PMID 34978761
- STXBP1 (syntaxin binding protein 1): ExTRI2 (1 up, 1 down); PMID 34978761
- SYT7 (synaptotagmin 7): ExTRI2 (1 up, 1 down); PMID 34978761
- TFRC (transferrin receptor): GEREDB; PMID 9209434, 8620536
- TNFSF11 (TNF superfamily member 11): ExTRI2; PMID 33506078
- UCN3 (urocortin 3): ExTRI2; PMID 35862726
- UNC13A (unc-13 homolog A): ExTRI2; PMID 34978761
- VAMP2 (vesicle associated membrane protein 2): ExTRI2; PMID 34978761

Targets with no sign in the literature, given a positive sign by the database's default rules (23):
- SULF1 (sulfatase 1): ExTRI2; PMID 30379099
- NPHS2 (NPHS2 stomatin family member, podocin): ExTRI2; PMID 30379099
- DEPTOR (DEP domain containing MTOR interacting protein): ExTRI2; PMID 19446321
- ITGB7 (integrin subunit beta 7): ExTRI2; PMID 17171682
- CD28 (CD28 molecule): ExTRI2; PMID 33169838
- DLX5 (distal-less homeobox 5): ExTRI2; PMID 16325169
- MMP11 (matrix metallopeptidase 11): ExTRI2; PMID 36465133
- CDKN2A (cyclin dependent kinase inhibitor 2A): HTRI; PMID 19340300
- PTPRO (protein tyrosine phosphatase receptor type O): ExTRI2; PMID 30379099
- NXPH3 (neurexophilin 3): ExTRI2; PMID 30379099
- TNF (tumor necrosis factor): ExTRI2; PMID 35592698
- HOXB1 (homeobox B1): ExTRI2, GEREDB; PMID 8100767
- GRHL3 (grainyhead like transcription factor 3): ExTRI2; PMID 25805135
- CRYAB (crystallin alpha B): ExTRI2, NTNU Curated; PMID 15522290
- CDK6 (cyclin dependent kinase 6): ExTRI2; PMID 27829226
- PAX6 (paired box 6): ExTRI2; PMID 18199433
- WNT2B (Wnt family member 2B): ExTRI2; PMID 16325169
- CCR1 (C-C motif chemokine receptor 1): ExTRI2; PMID 35592698
- ZNF750 (zinc finger protein 750): ExTRI2; PMID 25805135
- KRT14 (keratin 14): ExTRI2; PMID 28418611
- GBX2 (gastrulation brain homeobox 2): ExTRI2; PMID 16325169
- OTX2 (orthodenticle homeobox 2): ExTRI2; PMID 16325169
- SOX10 (SRY-box transcription factor 10): ExTRI2; PMID 30236445
